Regulator: TACC1 (transforming acidic coiled-coil containing protein 1)
Species: Homo sapiens
Database: CollecTRI2
Regulator class: transcription cofactor
Content: signed links from curated resources and from text mining of abstracts (ExTRI2); counts in brackets are statements of an increase or a decrease

Targets with no sign in the literature, given a positive sign by the database's default rules (5):
- FGFR2 (fibroblast growth factor receptor 2): ExTRI2; PMID 10366448
- FGFR1 (fibroblast growth factor receptor 1): ExTRI2; PMID 10366448
- FGFR3 (fibroblast growth factor receptor 3): ExTRI2; PMID 10366448
- RARA (retinoic acid receptor alpha): ExTRI2; PMID 20078863
- SOX15 (SRY-box transcription factor 15): ExTRI2; PMID 30120411
